One subsystem of OptFlux repository model iYali4, a genome-scale metabolic model of Yarrowia lipolytica CLIB122: 64 reactions and 28 genes.

- fumarate_C4H4O4 + (S)-dihydroorotate_C5H6N2O4 → orotate_C5H4N2O4 + succinate_C4H6O4 in the cytoplasm. dihydoorotic acid dehydrogenase (EC 1.3.98.1), encoded by YALI0D18920g.
- diphosphate_H4O7P2 + orotidine 5'-(dihydrogen phosphate)_C10H10N2O11P ⇌ PRPP_C5H8O14P3 + orotate_C5H4N2O4 in the cytoplasm. orotate phosphoribosyltransferase (EC 2.4.2.10), encoded by YALI0F21527g.
- PRPP_C5H8O14P3 + uracil_C4H4N2O2 → UMP_C9H13N2O9P + diphosphate_H4O7P2 in the cytoplasm. uracil phosphoribosyltransferase (EC 2.4.2.9), encoded by YALI0F31273g.
- H2O_H2O + UMP_C9H13N2O9P → phosphate_H3O4P + uridine_C9H12N2O6 in the cytoplasm. 5'-nucleotidase (UMP) (EC 3.1.3.5), encoded by YALI0F26785g.
- ATP_C10H16N5O13P3 + uridine_C9H12N2O6 → H+_p+1 + ADP_C10H15N5O10P2 + UMP_C9H13N2O9P in the cytoplasm. uridine kinase (ATP:uridine) (EC 2.7.1.48), encoded by YALI0E31009g.
- H+_p+1 + H2O_H2O + cytidine_C9H13N3O5 → ammonium_H3N + uridine_C9H12N2O6 in the cytoplasm. cytidine deaminase (EC 3.5.4.5), encoded by YALI0D17072g.
- uridine_C9H12N2O6 + GTP_C10H16N5O14P3 → H+_p+1 + UMP_C9H13N2O9P + GDP_C10H15N5O11P2 in the cytoplasm. uridine kinase (GTP:uridine) (EC 2.7.1.48), encoded by YALI0E31009g.
- H+_p+1 + H2O_H2O + cytosine_C4H5N3O → ammonium_H3N + uracil_C4H4N2O2 in the cytoplasm. cytosine deaminase (EC 3.5.4.1), encoded by YALI0F22517g.
- ammonium_H3N + ATP_C10H16N5O13P3 + UTP_C9H15N2O15P3 → 2 H+_p+1 + phosphate_H3O4P + ADP_C10H15N5O10P2 + CTP_C9H16N3O14P3 in the cytoplasm. CTP synthase (NH3) (EC 6.3.4.2), encoded by YALI0B05368g.
- H+_p+1 + H2O_H2O + dCMP_C9H14N3O7P ⇌ ammonium_H3N + dUMP_C9H13N2O8P in the cytoplasm. dCMP deaminase (EC 3.5.4.12), encoded by YALI0C23210g.
- 5,10-methylenetetrahydrofolate_C20H23N7O6 + dUMP_C9H13N2O8P → dihydrofolic acid_C19H19N7O6 + dTMP_C10H15N2O8P in the cytoplasm. thymidylate synthase (EC 2.1.1.45), encoded by YALI0C10901g.
- ATP_C10H16N5O13P3 + dTMP_C10H15N2O8P → ADP_C10H15N5O10P2 + dTDP_C10H16N2O11P2 in the cytoplasm. dTMP kinase (EC 2.7.4.9), encoded by YALI0C13354g.
- ATP_C10H16N5O13P3 + dUDP_C9H14N2O11P2 ⇌ ADP_C10H15N5O10P2 + dUTP_C9H15N2O14P3 in the cytoplasm. nucleoside diphosphate kinase (EC 2.7.4.6), encoded by YALI0F09229g.
- ATP_C10H16N5O13P3 + dCMP_C9H14N3O7P ⇌ ADP_C10H15N5O10P2 + dCDP_C9H15N3O10P2 in the cytoplasm. cytidylate kinase (dCMP) (EC 2.7.4.14), encoded by YALI0F09339g.
- ATP_C10H16N5O13P3 + cytidine_C9H13N3O5 ⇌ H+_p+1 + CMP_C9H14N3O8P + ADP_C10H15N5O10P2 in the cytoplasm. ATP:cytidine 5'-phosphotransferase (EC 2.7.1.48), encoded by YALI0E31009g.
- H+_p+1 + H2O_H2O + dCTP_C9H16N3O13P3 → ammonium_H3N + dUTP_C9H15N2O14P3 in the cytoplasm. dCTP deaminase (EC 3.5.4.12), encoded by YALI0C23210g.
- H2O_H2O + dUTP_C9H15N2O14P3 → H+_p+1 + diphosphate_H4O7P2 + dUMP_C9H13N2O8P in the cytoplasm. dUTP diphosphatase (EC 3.6.1.23), encoded by YALI0F19448g.
- H+_p+1 + H2O_H2O + deoxycytidine_C9H13N3O4 → ammonium_H3N + 2'-deoxyuridine in the cytoplasm. deoxycytidine deaminase (EC 3.5.4.5), encoded by YALI0D17072g.
- phosphate_H3O4P + 2'-deoxyuridine ⇌ uracil_C4H4N2O2 + 2-deoxy-D-ribofuranose 1-phosphate in the cytoplasm. deoxyuridine phosphorylase (EC 2.4.2.1), encoded by YALI0F30129g.
- phosphate_H3O4P + thymidine_C10H14N2O5 ⇌ 2-deoxy-D-ribofuranose 1-phosphate + thymine_C5H6N2O2 in the cytoplasm. thymidine phosphorylase (EC 2.4.2.4), encoded by YALI0F30129g.
- H2O_H2O + (S)-dihydroorotate_C5H6N2O4 ⇌ H+_p+1 + N-carbamoyl-L-aspartate_C5H8N2O5 in the cytoplasm. dihydroorotase (EC 3.5.2.3), encoded by YALI0F22781g.
- H+_p+1 + orotidine 5'-(dihydrogen phosphate)_C10H10N2O11P → carbon dioxide_CO2 + UMP_C9H13N2O9P in the cytoplasm. orotidine-5'-phosphate decarboxylase (EC 4.1.1.23), no gene assigned.
- ATP_C10H16N5O13P3 + UMP_C9H13N2O9P → UDP_C9H14N2O12P2 + ADP_C10H15N5O10P2 in the cytoplasm. UMP kinase (EC 2.7.4.14), encoded by YALI0F09339g.
- UDP_C9H14N2O12P2 + H2O_H2O → H+_p+1 + phosphate_H3O4P + UMP_C9H13N2O9P in the cytoplasm. nucleoside diphosphatase (EC 3.6.1.5), encoded by YALI0C19712g.
- H+_p+1 + NADPH_C21H30N7O17P3 + TRX1-disulphide → NADP(+)_C21H28N7O17P3 + TRX1_C6H9NO2S2R2 in the cytoplasm. thioredoxin reductase (NADPH) (EC 1.8.1.9), encoded by YALI0D27126g and YALI0F01496g.
- CTP_C9H16N3O14P3 + TRX1_C6H9NO2S2R2 → H2O_H2O + dCTP_C9H16N3O13P3 + TRX1-disulphide in the cytoplasm. ribonucleoside-triphosphate reductase (CTP) (EC 1.17.4.2), encoded by YALI0F01496g.
- H2O_H2O + CMP_C9H14N3O8P → phosphate_H3O4P + cytidine_C9H13N3O5 in the cytoplasm. 5'-nucleotidase (CMP) (EC 3.1.3.5), encoded by YALI0F26785g.
- cytidine_C9H13N3O5 + GTP_C10H16N5O14P3 → H+_p+1 + CMP_C9H14N3O8P + GDP_C10H15N5O11P2 in the cytoplasm. cytidine kinase (GTP) (EC 2.7.1.48), encoded by YALI0E31009g.
- cytidine_C9H13N3O5 + UTP_C9H15N2O15P3 ⇌ H+_p+1 + UDP_C9H14N2O12P2 + CMP_C9H14N3O8P in the cytoplasm. UTP:cytidine 5'-phosphotransferase (EC 2.7.1.48), encoded by YALI0E31009g.
- cytidine_C9H13N3O5 + ITP_C10H15N4O14P3 ⇌ H+_p+1 + CMP_C9H14N3O8P + IDP_C10H14N4O11P2 in the cytoplasm. ITP:cytidine 5'-phosphotransferase (EC 2.7.1.48), encoded by YALI0E31009g.
- uridine_C9H12N2O6 + UTP_C9H15N2O15P3 ⇌ H+_p+1 + UDP_C9H14N2O12P2 + UMP_C9H13N2O9P in the cytoplasm. UTP:uridine 5'-phosphotransferase (EC 2.7.1.48), encoded by YALI0E31009g.
- uridine_C9H12N2O6 + ITP_C10H15N4O14P3 ⇌ H+_p+1 + UMP_C9H13N2O9P + IDP_C10H14N4O11P2 in the cytoplasm. ITP:uridine 5'-phosphotransferase (EC 2.7.1.48), encoded by YALI0E31009g.
- cytidine_C9H13N3O5 + dATP_C10H16N5O12P3 ⇌ H+_p+1 + CMP_C9H14N3O8P + dADP_C10H15N5O9P2 in the cytoplasm. dATP:cytidine 5'-phosphotransferase (EC 2.7.1.48), encoded by YALI0E31009g.
- uridine_C9H12N2O6 + dATP_C10H16N5O12P3 ⇌ H+_p+1 + UMP_C9H13N2O9P + dADP_C10H15N5O9P2 in the cytoplasm. dATP:uridine 5'-phosphotransferase (EC 2.7.1.48), encoded by YALI0E31009g.
- uridine_C9H12N2O6 + dGTP_C10H16N5O13P3 ⇌ H+_p+1 + UMP_C9H13N2O9P + dGDP_C10H15N5O10P2 in the cytoplasm. dGTP:uridine 5'-phosphotransferase (EC 2.7.1.48), encoded by YALI0E31009g.
- cytidine_C9H13N3O5 + dGTP_C10H16N5O13P3 ⇌ H+_p+1 + CMP_C9H14N3O8P + dGDP_C10H15N5O10P2 in the cytoplasm. dGTP:cytidine 5'-phosphotransferase (EC 2.7.1.48), encoded by YALI0E31009g.
- cytidine_C9H13N3O5 + dTTP_C10H17N2O14P3 ⇌ H+_p+1 + CMP_C9H14N3O8P + dTDP_C10H16N2O11P2 in the cytoplasm. dTTP:cytidine 5'-phosphotransferase (EC 2.7.1.48), encoded by YALI0E31009g.
- uridine_C9H12N2O6 + dTTP_C10H17N2O14P3 ⇌ H+_p+1 + UMP_C9H13N2O9P + dTDP_C10H16N2O11P2 in the cytoplasm. dTTP:uridine 5'-phosphotransferase (EC 2.7.1.48), encoded by YALI0E31009g.
- uridine_C9H12N2O6 + dCTP_C9H16N3O13P3 ⇌ H+_p+1 + UMP_C9H13N2O9P + dCDP_C9H15N3O10P2 in the cytoplasm. dCTP:uridine 5'-phosphotransferase (EC 2.7.1.48), encoded by YALI0E31009g.
- uridine_C9H12N2O6 + dUTP_C9H15N2O14P3 ⇌ H+_p+1 + UMP_C9H13N2O9P + dUDP_C9H14N2O11P2 in the cytoplasm. dUTP:uridine 5'-phosphotransferase (EC 2.7.1.48), encoded by YALI0E31009g.
- cytidine_C9H13N3O5 + dCTP_C9H16N3O13P3 ⇌ H+_p+1 + CMP_C9H14N3O8P + dCDP_C9H15N3O10P2 in the cytoplasm. dCTP:cytidine 5'-phosphotransferase (EC 2.7.1.48), encoded by YALI0E31009g.
- cytidine_C9H13N3O5 + dUTP_C9H15N2O14P3 ⇌ H+_p+1 + CMP_C9H14N3O8P + dUDP_C9H14N2O11P2 in the cytoplasm. dUTP:cytidine 5'-phosphotransferase (EC 2.7.1.48), encoded by YALI0E31009g.
- CMP_C9H14N3O8P + ATP_C10H16N5O13P3 → ADP_C10H15N5O10P2 + CDP_C9H15N3O11P2 in the cytoplasm. cytidylate kinase (CMP) (EC 2.7.4.14), encoded by YALI0F09339g.
- H2O_H2O + CDP_C9H15N3O11P2 → H+_p+1 + phosphate_H3O4P + CMP_C9H14N3O8P in the cytoplasm. nucleoside diphosphatase (EC 3.6.1.5), encoded by YALI0C19712g.
- ATP_C10H16N5O13P3 + CDP_C9H15N3O11P2 → ADP_C10H15N5O10P2 + CTP_C9H16N3O14P3 in the cytoplasm. nucleoside diphosphate kinase (EC 2.7.4.6), encoded by YALI0F09229g.
- H2O_H2O + CTP_C9H16N3O14P3 → H+_p+1 + phosphate_H3O4P + CDP_C9H15N3O11P2 in the cytoplasm. nucleoside triphosphatase (EC 3.6.1.5), encoded by YALI0C19712g.
- CDP_C9H15N3O11P2 + TRX1_C6H9NO2S2R2 → H2O_H2O + TRX1-disulphide + dCDP_C9H15N3O10P2 in the cytoplasm. ribonucleotide reductase (EC 1.17.4.1), encoded by YALI0D03333g or YALI0F31735g or YALI0B03630g.
- H2O_H2O + L-glutamine_C5H10N2O3 + 2 ATP_C10H16N5O13P3 + bicarbonate_CHO3 → 2 H+_p+1 + phosphate_H3O4P + L-glutamate_C5H9NO4 + 2 ADP_C10H15N5O10P2 + carbamoyl phosphate_CH4NO5P in the cytoplasm. carbamoyl-phosphate synthase (glutamine-hydrolysing) (EC 6.3.5.5), encoded by YALI0C23969g or YALI0D07370g or YALI0E09493g.
- L-aspartate_C4H7NO4 + carbamoyl phosphate_CH4NO5P → H+_p+1 + phosphate_H3O4P + N-carbamoyl-L-aspartate_C5H8N2O5 in the cytoplasm. aspartate carbamoyltransferase (EC 2.1.3.2), encoded by YALI0C23969g or YALI0D07370g or YALI0E09493g.
- H2O_H2O + L-glutamine_C5H10N2O3 + ATP_C10H16N5O13P3 + UTP_C9H15N2O15P3 → 2 H+_p+1 + phosphate_H3O4P + L-glutamate_C5H9NO4 + ADP_C10H15N5O10P2 + CTP_C9H16N3O14P3 in the cytoplasm. CTP synthase (glutamine) (EC 6.3.4.2), encoded by YALI0B05368g.
- H2O_H2O + UTP_C9H15N2O15P3 → H+_p+1 + UDP_C9H14N2O12P2 + phosphate_H3O4P in the cytoplasm. nucleoside triphosphatase (EC 3.6.1.5), encoded by YALI0C19712g.
- UDP_C9H14N2O12P2 + ATP_C10H16N5O13P3 → ADP_C10H15N5O10P2 + UTP_C9H15N2O15P3 in the cytoplasm. nucleoside-diphosphate kinase (ATP:UDP) (EC 2.7.4.6), encoded by YALI0F09229g.
- UTP_C9H15N2O15P3 + TRX1_C6H9NO2S2R2 → H2O_H2O + dUTP_C9H15N2O14P3 + TRX1-disulphide in the cytoplasm. ribonucleoside-triphosphate reductase (UTP) (EC 1.17.4.2), encoded by YALI0F01496g.
- H2O_H2O + dCMP_C9H14N3O7P → phosphate_H3O4P + deoxycytidine_C9H13N3O4 in the cytoplasm. 5'-nucleotidase (dCMP) (EC 3.1.3.5), encoded by YALI0F26785g.
- H2O_H2O + dTMP_C10H15N2O8P → phosphate_H3O4P + thymidine_C10H14N2O5 in the cytoplasm. 5'-nucleotidase (dTMP) (EC 3.1.3.5), encoded by YALI0F26785g.
- H2O_H2O + UTP_C9H15N2O15P3 → H+_p+1 + UMP_C9H13N2O9P + diphosphate_H4O7P2 in the cytoplasm. Uridine triphosphate pyrophosphohydrolase (EC 3.6.1.19), encoded by YALI0B22924g.
- H2O_H2O + dTDP_C10H16N2O11P2 → H+_p+1 + phosphate_H3O4P + dTMP_C10H15N2O8P in the cytoplasm. dTDP phosphohydrolase (EC 3.6.1.5), encoded by YALI0C19712g.
- H2O_H2O + dTTP_C10H17N2O14P3 → H+_p+1 + phosphate_H3O4P + dTDP_C10H16N2O11P2 in the cytoplasm. dTTP nucleotidohydrolase (EC 3.6.1.5), encoded by YALI0C19712g.
- ATP_C10H16N5O13P3 + dTDP_C10H16N2O11P2 → ADP_C10H15N5O10P2 + dTTP_C10H17N2O14P3 in the cytoplasm. nucleoside diphosphate kinase (EC 2.7.4.6), encoded by YALI0F09229g.
- UDP_C9H14N2O12P2 + TRX1_C6H9NO2S2R2 → H2O_H2O + TRX1-disulphide + dUDP_C9H14N2O11P2 in the cytoplasm. ribonucleotide reductase (EC 1.17.4.1), encoded by (YALI0F31735g) or (YALI0B03630g and YALI0F01496g).
- ATP_C10H16N5O13P3 + dCDP_C9H15N3O10P2 → ADP_C10H15N5O10P2 + dCTP_C9H16N3O13P3 in the cytoplasm. nucleoside diphosphate kinase (EC 2.7.4.6), encoded by YALI0F09229g.
- ATP_C10H16N5O13P3 + dUMP_C9H13N2O8P → ADP_C10H15N5O10P2 + dUDP_C9H14N2O11P2 in the cytoplasm. uridylate kinase (dUMP) (EC 2.7.4.9), encoded by YALI0F09339g.
- H+_p+1 + NADPH_C21H30N7O17P3 + TRX1-disulphide → NADP(+)_C21H28N7O17P3 + TRX1_C6H9NO2S2R2 in the mitochondrion. thioredoxin reductase (NADPH) (EC 1.8.1.9), encoded by (YALI0E23540g and YALI0D27126g) or (YALI0E18029g and YALI0F01496g).
- TRX1_C6H9NO2S2R2 [nucleus] + UDP_C9H14N2O12P2 [nucleus] → H2O_H2O [cytoplasm] + TRX1-disulphide [nucleus] + dUDP_C9H14N2O11P2 [nucleus]. ribonucleotide reductase (EC 1.17.4.1), encoded by (YALI0F31735g) or (YALI0B03630g and YALI0F01496g).

Genes: YALI0F26785g, YALI0C23969g, YALI0D07370g, YALI0E09493g, YALI0B05368g, YALI0D17072g, YALI0E31009g, YALI0F22517g, YALI0C23210g, YALI0F30129g, YALI0F22781g, YALI0C13354g, YALI0F19448g, YALI0D18920g, YALI0C19712g, YALI0F09229g, YALI0F21527g, YALI0F01496g, YALI0D03333g, YALI0F31735g, YALI0B03630g, YALI0D27126g, YALI0E23540g, YALI0E18029g, YALI0C10901g, YALI0F09339g, YALI0F31273g, YALI0B22924g

Subsystem: Pyrimidine metabolism